SPT10 (SGD:S000003663)
Organism: Saccharomyces cerevisiae S288C
Type: Gene Ontology causal activity model

Annotated activities:
- SPT10 acts in negative regulation of autophagy (input PHO8) [mutant phenotype: PMID 26649943]
- SPT10 acts in rDNA heterochromatin formation [mutant phenotype: PMID 21057056]
- SPT10 acts in silent mating-type cassette heterochromatin formation [genetic interaction: PMID 21057056]
- SPT10 acts in subtelomeric heterochromatin formation [mutant phenotype: PMID 21057056]
- SPT10 acts in negative regulation of autophagy (input ATG8) [mutant phenotype: PMID 26649943]
- SPT10 acts in negative regulation of transcription by RNA polymerase II [mutant phenotype: PMID 17526727]
- SPT10 acts in negative regulation of autophagy (input ATG9) [mutant phenotype: PMID 26649943]
- SPT10 acts in DNA repair [mutant phenotype: PMID 17078097]
- SPT10 has promoter-specific chromatin binding [direct assay: PMID 15882620]
- SPT10 has sequence-specific DNA binding [direct assay: PMID 16199888]
- SPT10 has zinc ion binding [automatically integrated combinatorial: PMID 30358795]
Other statements:
- SPT10 (located in nucleus) [high throughput direct assay: PMID 14562095]